Pathway: methanofuran biosynthesis
Organism: Methanococcoides burtonii (strain DSM 6242 / NBRC 107633 / OCM 468 / ACE-M)

Class: Cofactor biosynthesis

Member: Probable L-tyrosine/L-aspartate decarboxylase, gene mfnA (Mbur_1732), UniProt Q12VA2, EC 4.1.1.11, 4.1.1.25
  L-tyrosine + H(+) = tyramine + CO2 [RHEA:14345]
  L-aspartate + H(+) = beta-alanine + CO2 [RHEA:19497]
  Cofactors: pyridoxal 5'-phosphate
  Evidence for the pathway: by sequence model
